MNXR123622: trehalose O-mycolyltransferase

Reaction: alpha,alpha-trehalose (MNXM1364185) + alpha, alpha'-trehalose 6,6'-bismycolate (MNXM737338) = 2 alpha, alpha'-trehalose 6-alpha-mycolate (MNXM147327)
Mass and charge balanced.
EC numbers: 2.3.1.122 (trehalose O-mycolyltransferase)

The same reaction in each source database:
- MetaCyc RXN1G-874: 2 alpha, alpha'-trehalose 6-alpha-mycolate => alpha, alpha'-trehalose 6,6'-bismycolate + alpha,alpha-trehalose
